iUTI89_1310: Glycine and Serine Metabolism
Organism: Escherichia coli UTI89
14 reactions and 14 genes.

1. D-serine dehydrogenase
   Nicotinamide adenine dinucleotide phosphate + D-Serine ⇌ 2-Aminomalonate semialdehyde + H+ + Nicotinamide adenine dinucleotide phosphate - reduced  (cytosol)
   Genes: ydfG [UTI89_C1762]

2. L-serine dehydrogenase, EC 1.1.1.276
   Nicotinamide adenine dinucleotide phosphate + L-Serine ⇌ 2-Aminomalonate semialdehyde + H+ + Nicotinamide adenine dinucleotide phosphate - reduced  (cytosol)
   Genes: ydfG [UTI89_C1762]

3. Glycerate kinase, EC 2.7.1.31, 2.7.1.165
   ATP + (R)-Glycerate → D-Glycerate 2-phosphate + ADP + H+  (cytosol)
   Genes: yhaD [UTI89_C3555]

4. N-methyltryptophan oxidase, EC 1.5.3.2
   N-Methyltryptophan + H2O + O2 → Formaldehyde + Hydrogen peroxide + L-Tryptophan  (cytosol)
   Genes: solA [UTI89_C1184]

5. Phosphoglycerate dehydrogenase, EC 1.1.1.95
   3-Phospho-D-glycerate + Nicotinamide adenine dinucleotide → 3-Phosphohydroxypyruvate + H+ + Nicotinamide adenine dinucleotide - reduced  (cytosol)
   Genes: serA [UTI89_C3299]

6. Phosphoserine transaminase, EC 2.6.1.52
   3-Phosphohydroxypyruvate + L-Glutamate → 2-Oxoglutarate + O-Phospho-L-serine  (cytosol)
   Genes: serC [UTI89_C0978]

7. Phosphoserine phosphatase (L-serine), EC 3.1.3.3
   H2O + O-Phospho-L-serine → Phosphate + L-Serine  (cytosol)
   Genes: serB [UTI89_C5159]

8. Glycine hydroxymethyltransferase, reversible, EC 2.1.2.1
   L-Serine + 5,6,7,8-Tetrahydrofolate ⇌ Glycine + H2O + 5,10-Methylenetetrahydrofolate  (cytosol)
   Genes: glyA [UTI89_C2870]

9. Glycine C-acetyltransferase, EC 2.3.1.29, 2.3.1.37
   Acetyl-CoA + Glycine ⇌ L-2-Amino-3-oxobutanoate + Coenzyme A  (cytosol)
   Genes: kbl [UTI89_C4163]

10. L-serine deaminase, EC 4.3.1.15, 4.3.1.19, 4.3.1.17
   L-Serine → Ammonium + Pyruvate  (cytosol)
   Genes: tdcG [UTI89_C3547] or sdaA [UTI89_C2010] or sdaA [UTI89_C2010] or tnaA [UTI89_C4261]

11. Phospho-L-serine phosphatase (periplasmic), EC 3.1.3.3
   H2O + O-Phospho-L-serine → Phosphate + L-Serine  (periplasm)
   Genes: aphA [UTI89_C4641]

12. L-threonine dehydrogenase, EC 1.1.1.103
   Nicotinamide adenine dinucleotide + L-Threonine → L-2-Amino-3-oxobutanoate + H+ + Nicotinamide adenine dinucleotide - reduced  (cytosol)
   Genes: tdh [UTI89_C4162]

13. Sarcosine oxidase, EC 1.5.3.1
   H2O + O2 + Sarcosine → Formaldehyde + Glycine + Hydrogen peroxide  (cytosol)
   Genes: solA [UTI89_C1184]

14. D-serine deaminase, EC 4.3.1.18
   D-Serine → Ammonium + Pyruvate  (cytosol)
   Genes: UTI89_C4955